A compound

## Properties
Formula: C28H48O
Exact mass: 400.3705
Mol weight: 400.68

## Reactions
24,25-Dihydrolanosterol + NADPH <=> this compound + NADP+ (R04670)
this compound <=> Methostenol (R04671, EC 5.3.3.5)

## Classification
Lipids > ST  Sterol lipids > ST01 Sterols > ST0101 Cholesterol and derivatives

This compound is 4alpha-Methylcholesta-8-en-3beta-ol.
KEGG compound C05110

## Cross-references
PubChem: 7536
LIPIDMAPS: LMST01010197
NIKKAJI: J2.754.725G
